Organism: Homo sapiens

Ligands in cell-cell communication lists:
colony stimulating factor 2 (GMCSF): listed by Kirouac 2010

Receptor: CSF2R A/B